LARS1 (Homo sapiens): relations recorded in HumanCyc
The pairs below are inferred automatically from reactions and complexes. Any citations are for those, not for the pair itself.

LARS1 catalyses a step that follows the step catalysed by SLC3A2 [PMID 9878049, 10903140, 16055448]; SLC6A18 [PMID 19478081]; SLC7A5; SLC7A6 [PMID 9878049, 10903140, 16055448].
LARS1 catalyses a step that precedes the step catalysed by AK1; AK2 [PMID 5484814, 6182143, 8052601, 8078941, 8188258, 8449960 and 5 more]; AK3; AK4; AK5 [PMID 10215863]; AK7; AK8; AMPD1 [PMID 1429593, 8052601, 8078941, 8188258, 8449960, 9278442 and 5 more]; AMPD2 [PMID 1429593, 7646062, 8052601, 8078941, 8188258, 8449960 and 7 more]; AMPD3 [PMID 1429593, 8052601, 8078941, 8188258, 8449960, 9278442 and 5 more]; NT5C1A [PMID 8967393, 11133996]; NT5C1B [PMID 8052601, 8078941, 8188258, 8449960, 9278442, 11690631 and 5 more]; NT5C2; NT5C3A; NT5E.